ID1 (inhibitor of DNA binding 1)
Homo sapiens, TRRUST v2

Content: regulatory links found by sentence-based text mining and checked by hand

Repressed targets (1):
- ZNF148 (zinc finger protein 148): PMID 21606196
